Compound: Phenbenzamine hydrochloride
KEGG compound C14410

Properties:
  Formula: C17H22N2. HCl
  Exact mass: 290.1550
  Mol weight: 290.83

Pathways:
  Histamine H1 receptor antagonists (map07212)

Cross-references:
  CAS: 2045-52-5
  PubChem: 17395410
  ChEBI: 34913
  NIKKAJI: J1.559.010F
